Green Tea Polyphenols Induce p53-Dependent and p53-Independent Apoptosis in Prostate Cancer Cells through Two Distinct Mechanisms
Green Tea Polyphenols Induce p53-Dependent and p53-Independent Apoptosis in Prostate Cancer Cells through Two Distinct Mechanisms. Karishma Gupta, et al. PLoS One. 2012;7(12):e52572. PMC3527608, F6

GTP has shown to affect epigenetic and various signaling pathways. GTP induces activation of extrinsic pathway of apoptosis to similar extent irrespective of their p53 status. However, intrinsic pathway is activated by p53 upregulation in cells possessing wild-type p53; whereas it is activated by inhibition of Akt, which in turn dephosphorylate BAD and activate intrinsic pathway in the cells lacking p53. The GTP-mediated cell cycle arrest and eventually cell death via induction of apoptosis is caused by upregulation of p21/waf1 due to downregulation of class-I HDACs, which in turn causes increase acetylation of histone H3 and its binding on to the promoter of p21/waf1, leading to increased p21/waf1expression in prostate cancer LNCaP cells irrespective of their p53 status. demonstrate activation and demonstrate inhibition.

Automatic matches of the figure's words to Homo sapiens gene names (unchecked): GIP, FAS, FADD, BID, BCL2, BAD, XIAP, BAX
